SynGO synapse annotation of Hnrnpl
GO-CAM causal activity model. Organism: Mus musculus.
Rationale: The protein co-purifies with post-synaptic densities in a purification scheme starting from juvenile mouse hippocampus, and is identified by mass spectrometry. - The protein is listed in Sup.Table S12 tab "other fractions". 19/09/2018 Pim - Protein mentioned on row 3146 of Suppl.Table.12. Experimental description: "juvenile mouse hippocampus"

Annotated activities:
1. activity of Hnrnpl [cell fractionation, mass spectrometry: PMID 25211037]
   occurs in: synapse (part of hippocampal formation) [PMID 25211037]

Gene products: Hnrnpl